Ortholog: KUP system potassium uptake protein
KEGG ortholog K03549
Symbol: kup

## Functional classification
  KEGG Orthology (KO) > Brite Hierarchies > Protein families: signaling and cellular processes > Transporters
  Transporters > Other transporters > Electrochemical potential-driven transporters

## Genes in model organisms
  Arabidopsis thaliana (thale cress): KUP10, AT1G60160, KUP6, KT1, KUP11, KT2, KUP3, HAK5, KUP9, TRH1, AT5G14880
  Escherichia coli K-12 MG1655: kup
  Oryza sativa japonica (Japanese rice): HAK3, HAK2, HAK6, HAK5, HAK19, HAK20, HAK25, HAK27, HAK16, HAK1, HAK11, HAK24, HAK10, HAK13, HAK22, HAK7, HAK9, HAK4, HAK26, HAK23, HAK17, HAK18, 9269115, HAK12, 9271735
  Pseudomonas aeruginosa PAO1: kup

## Cross-references
  COG: COG3158
  TC: 2.A.72

## References
  Trchounian A and Kobayashi H. Kup is the major K+ uptake system in Escherichia coli upon hyper-osmotic stress at a low pH. FEBS Lett 447:144-8 (1999) doi:10.1016/S0014-5793(99)00288-4
  Grabov A. Plant KT/KUP/HAK potassium transporters: single family - multiple functions. Ann Bot 99:1035-41 (2007) doi:10.1093/aob/mcm066
